A lipid-related gene of Escherichia coli K-12 (LIPID MAPS Proteome Database).

Similarity: Contains 1 N-acetyltransferase domain. {ECO:0000255 PROSITE-ProRule:PRU00532}.
Domains: Acyl-CoA N-acyltransferase; GNAT domain

This is yjdJ, GNAT family putative N-acetyltransferase (Escherichia coli K-12).